One subsystem of Pseudomonas aeruginosa PA14 (BioModels MODEL2205090001), a genome-scale metabolic model of Pseudomonas aeruginosa UCBPP-PA14: 16 reactions and 22 genes.
The model assigns no subsystems; reactions are grouped by the KEGG pathway of their KEGG reaction, so a group may be only a fragment of its pathway.

1. Acetate kinase, EC 2.7.2.15, 2.7.2.1
   Acetate + ATP ⇌ Acetyl phosphate + ADP  (cytosol)
   Genes: PA14_53470
   Rhea 11352, 11353; KEGG R00315; MetaNetX MNXR95269

2. Phosphotransacetylase, EC 2.3.1.8
   Acetyl-CoA + Phosphate ⇌ Acetyl phosphate + CoA  (cytosol)
   Genes: PA14_53480
   Rhea 19521, 19522; KEGG R00230; MetaNetX MNXR103319

3. Acetyl-CoA synthetase, EC 6.2.1.1, 6.2.1.16
   Acetate + ATP + CoA → Acetyl-CoA + AMP + Diphosphate  (cytosol)
   Genes: PA14_52800 or PA14_62630 or PA14_38690 or PA14_31500
   Rhea 23176, 23177; KEGG R00235; MetaNetX MNXR95413

4. Enolase, EC 4.2.1.11
   D-Glycerate 2-phosphate ⇌ H2O + Phosphoenolpyruvate  (cytosol)
   Genes: PA14_17320
   Rhea 10164, 10165; KEGG R00658; MetaNetX MNXR97932

5. Phosphoenolpyruvate carboxylase, EC 4.1.1.31
   CO2 + H2O + Phosphoenolpyruvate → H+ + Oxaloacetate + Phosphate  (cytosol)
   Genes: PA14_16690
   Rhea 23072, 23073; KEGG R00345; MetaNetX MNXR103096

6. Fructose-bisphosphate aldolase, EC 4.1.2.13
   D-Fructose 1,6-bisphosphate ⇌ Dihydroxyacetone phosphate + Glyceraldehyde 3-phosphate  (cytosol)
   Genes: PA14_07230
   Rhea 14729, 14730; KEGG R01068; MetaNetX MNXR99459

7. Phosphoglycerate mutase, EC 5.4.2.12, 5.4.2.1, 5.4.2.11
   D-Glycerate 2-phosphate ⇌ 3-Phospho-D-glycerate  (cytosol)
   Genes: PA14_67770
   Rhea 15901, 15902; KEGG R01518; MetaNetX MNXR102547

8. Phosphoglycerate dehydrogenase, EC 1.1.1.95
   3-Phospho-D-glycerate + NAD+ → 3-Phosphohydroxypyruvate + H+ + NADH  (cytosol)
   Genes: PA14_04110
   Rhea 12641, 12642; KEGG R01513; MetaNetX MNXR102527

9. Phosphoenolpyruvate synthase, EC 2.7.9.2
   ATP + H2O + Pyruvate → AMP + 2 H+ + Phosphoenolpyruvate + Phosphate  (cytosol)
   Genes: PA14_41670
   Rhea 11364, 11365; KEGG R00199; MetaNetX MNXR103140

10. Phosphoserine phosphatase (L-serine), EC 3.1.3.3
   H2O + O-Phospho-L-serine → Phosphate + L-Serine  (cytosol)
   Genes: PA14_65560
   Rhea 21208, 21209; KEGG R00582; MetaNetX MNXR103260

11. Glycine hydroxymethyltransferase, reversible, EC 2.1.2.1
   L-Serine + 5,6,7,8-Tetrahydrofolate ⇌ Glycine + H2O + 5,10-Methylenetetrahydrofolate  (cytosol)
   Genes: PA14_71460 or PA14_33010 or PA14_60890
   Rhea 15481, 15482; KEGG R00945; MetaNetX MNXR100142

12. Hydroxypyruvate reductase (NADH), EC 1.1.1.81, 1.1.1.26, 1.1.1.29
   Hydroxypyruvate + H+ + NADH → (R)-Glycerate + NAD+  (cytosol)
   Genes: PA14_61210
   Rhea 17905, 17906; KEGG R01388; MetaNetX MNXR100325

13. Aldehyde dehydrogenase  formaldehyde  NAD, EC 1.2.1.46
   Formaldehyde + H2O + NAD+ → Formate + 2 H+ + NADH  (cytosol)
   Genes: PA14_71560 or PA14_36660
   Rhea 16425, 16426; KEGG R00604; MetaNetX MNXR95732

14. Formaldehyde dehydrogenase, EC 1.1.1.-, 1.1.1.284, 1.1.1.1
   Hydroxymethylglutathione + NAD+ ⇌ S-Formylglutathione + H+ + NADH  (cytosol)
   Genes: PA14_17400
   Rhea 19985, 19986; KEGG R06983; MetaNetX MNXR99237

15. S-Formylglutathione hydralase, EC 3.1.2.12
   S-Formylglutathione + H2O → Formate + Reduced glutathione + H+  (cytosol)
   Genes: PA14_17410
   Rhea 14961, 14962; KEGG R00527; MetaNetX MNXR104357

16. Formaldehyde glutathione ligase (spontaneous), EC 4.4.1.22
   Formaldehyde + Reduced glutathione ⇌ Hydroxymethylglutathione  (cytosol)
   Genes: PA_s0001
   Rhea 22491, 22490; KEGG R06982; MetaNetX MNXR99239

Genes: PA14_53470, PA14_52800, PA14_62630, PA14_38690, PA14_31500, PA14_17320, PA14_17400, PA_s0001, PA14_07230, PA14_71460, PA14_33010, PA14_60890, PA14_04110, PA14_67770, PA14_16690, PA14_41670, PA14_65560, PA14_17410, PA14_53480, PA14_61210, PA14_71560, PA14_36660

Subsystem: Methane metabolism